# ent-copalyl-diphosphate diphosphate-lyase [ent-sandaracopimara-8(14),15-diene-forming]
KEGG reaction R09120

[Equation]
ent-Copalyl diphosphate <=> (+)-Sandaracopimaradiene + Diphosphate

[Compounds]
* Diphosphate (C00013, H4P2O7)
* ent-Copalyl diphosphate (C06089, C20H36O7P2)
* (+)-Sandaracopimaradiene (C11877, C20H32)

[Substrate-product pairs]
* ent-Copalyl diphosphate / (+)-Sandaracopimaradiene (RC01494)

[Pathways]
* Diterpenoid biosynthesis (map00904)
* Biosynthesis of secondary metabolites (map01110)

[Enzymes]
* ent-sandaracopimaradiene synthase (EC 4.2.3.29)

[Orthologs]
* ent-sandaracopimaradiene/labdatriene synthase (KSL10, K14037)

[Cross-references]
* RHEA: 25539
